L-arginine degradation II (AST pathway)

Organism: Escherichia coli K-12 MG1655
Source: EcoCyc 27.1

Identifier: AST-PWY
Synonyms: L-arginine succinyltransferase pathway; AST pathway; ammonia-producing L-arginine catabolic pathway; L-arginine catabolism
Pathway class: Arginine Degradation
Linked pathways: succinate -> TCA cycle I (prokaryotic)
Evidence: experimental
References: PMID 9696779

Summary:
This pathway (called the AST pathway for its crucial enzyme, arginine succinyltransferase) is the major arginine-degrading pathway found in E. coli. It yields 2 molecules of ammonia and 2 of glutamate and can satisfy E. coli's total nitrogen requirement, but not its total carbon requirement. This pathway does, however, permit other organisms, for example Klebsiella aerogenes, to utilize arginine as a total source of carbon. With the exception of N-succinylarginine dihydrolase and succinylornithine transaminase, enzymes of this pathway from E. coli have not been characterized beyond assaying crude extracts. Succinylornithine transaminase gained special attention and was originally designated as argM because is can substitute for acetylornithine transaminase (encoded by argD) in the biosynthesis of arginine. The substrates of the two enzymes differ only in ornithine's being acetylated in the biosynthetic pathway and succinylated in the degradative pathway. 

Reviews: Reitzer, L. (2005) "Catabolism of Amino Acids and Related Compounds." EcoSal 3.4.7, [PMID 3534538]

Steps:
1. L-arginine + succinyl-CoA => H+ + N2-succinyl-L-arginine + coenzyme A (EC 2.3.1.109; ARGININE-N-SUCCINYLTRANSFERASE-RXN)
   enzyme: arginine N-succinyltransferase, encoded by astA (b1747); evidence: experimental, PMID 9696779
2. 2 H+ + N2-succinyl-L-arginine + 2 H2O => 2 ammonium + N2-succinyl-L-ornithine + CO2 (EC 3.5.3.23; SUCCARGDIHYDRO-RXN)
   enzyme: N-succinylarginine dihydrolase, encoded by astB (b1745); evidence: experimental, PMID 9696779, 15703173
3. N2-succinyl-L-ornithine + 2-oxoglutarate <=> N2-succinyl-L-glutamate 5-semialdehyde + L-glutamate (EC 2.6.1.81; SUCCORNTRANSAM-RXN)
   enzyme: succinylornithine transaminase, encoded by astC (b1748); cofactors: pyridoxal 5'-phosphate; Km N2-succinyl-L-ornithine 284 µM; kcat N2-succinyl-L-ornithine 3 /s; evidence: experimental, PMID 9696779. Note: This activity has been assayed with the enzyme purified from E. coli BL21(DE3) [PMID 23484010].
4. N2-succinyl-L-glutamate 5-semialdehyde + NAD+ + H2O => N2-succinylglutamate + NADH + 2 H+ (EC 1.2.1.71; SUCCGLUALDDEHYD-RXN)
   enzyme: succinylglutamate semialdehyde dehydrogenase, encoded by astD (b1746); evidence: experimental, PMID 9696779
5. N2-succinylglutamate + H2O => succinate + L-glutamate (EC 3.5.1.96; SUCCGLUDESUCC-RXN)
   enzyme: succinylglutamate desuccinylase, encoded by astE (b1744); evidence: experimental, PMID 9696779

Genes (5): astA, astB, astC, astD, astE
